Pathway figure: Mahuang Decoction Attenuates Airway Inflammation and Remodeling in Asthma via Suppression of the SP1/FGFR3/PI3K/AKT Axis
Paper: Mahuang Decoction Attenuates Airway Inflammation and Remodeling in Asthma via Suppression of the SP1/FGFR3/PI3K/AKT Axis. Lina Wei, et al. Drug Des Devel Ther. 2022;16:2833-2850. PMC9427210, F8

Caption: Schematic diagram of the mechanism by which MHD affects asthma. MHD downregulates the expression of SP1 and decreases FGFR3 transcription, inactivating the PI3K/AKT signaling pathway. By this mechanism, MHD inhibits ASMC proliferation and alleviates airway inflammation and remodeling in mice with asthma.
